Organism: Plecturocebus brunneus (Brown titi monkey) (Callicebus brunneus)

Member: Galactoside alpha-(1,2)-fucosyltransferase 1, gene FUT1, UniProt Q866C5, EC 2.4.1.69, 2.4.1.344
  a beta-D-galactosyl-(1->4)-N-acetyl-beta-D-glucosaminyl derivative + GDP-beta-L-fucose = an alpha-L-Fuc-(1->2)-beta-D-Gal-(1->4)-beta-D-GlcNAc derivative + GDP + H(+) [RHEA:50668]
  a ganglioside GA1 + GDP-beta-L-fucose => a ganglioside Fuc-GA1 + GDP + H(+) [RHEA:48320]
  a beta-D-Gal-(1->3)-beta-D-GlcNAc-(1->3)-beta-D-Gal-(1->4)-beta-D-Glc-(1<->1')-Cer(d18:1(4E)) + GDP-beta-L-fucose => alpha-L-fucosyl-(1->2)- beta-D-galactosyl-(1->3)-N-acetyl-beta-D-glucosaminyl-(1->3)-beta-D-galactosyl-(1->4)-beta-D-glucosyl-(1<->1')-N-acylsphing-4-enine + GDP + H(+) [RHEA:32175]
  a neolactoside nLc4Cer(d18:1(4E)) + GDP-beta-L-fucose => a neolactoside IV(2)-alpha-Fuc-nLc4Cer(d18:1(4E)) + GDP + H(+) [RHEA:48304]
  a ganglioside GM1 + GDP-beta-L-fucose => a ganglioside Fuc-GM1 + GDP + H(+) [RHEA:48292]
  beta-D-galactosyl-(1->3)-N-acetyl-D-galactosamine + GDP-beta-L-fucose => alpha-L-fucosyl-(1->2)-beta-D-galactosyl-(1->3)-N-acetyl-D-galactosamine + GDP + H(+) [RHEA:62964]
  Location: Golgi apparatus, Golgi stack membrane; Single-pass type II membrane protein
  Function: Catalyzes the transfer of L-fucose, from a guanosine diphosphate-beta-L-fucose, to the terminal galactose residue of glycoconjugates through an alpha(1,2) linkage leading to H antigen synthesis that is an intermediate substrate in the synthesis of ABO blood group antigens. H antigen is essential for maturation of the glomerular layer of the main olfactory bulb, in cell migration and early cell-cell contacts during tumor associated angiogenesis (By similarity). Preferentially fucosylates soluble lactose and to a lesser extent fucosylates glycolipids gangliosides GA1 and GM1a (By similarity).
  Evidence for the pathway: by similarity

Pathway: protein glycosylation (protein modification) in Plecturocebus brunneus (Brown titi monkey) (Callicebus brunneus).
